Organism: Homo sapiens
Source: PhosphoSitePlus regulatory sites

Modified sites with a known effect (27):
- T36 phosphorylation: LMSLIINtFYSNKEI | function: activity, induced; protein stabilization; molecular association, regulation; enzymatic activity, inhibited | protein binding: CDK4 (disrupted); HER2 (disrupted); Src (disrupted); CCDC37 (disrupted); AHSA1 (disrupted) | note: increase CFTR stability and GR activity | PMID 21419342
- Y38 phosphorylation: SLIINTFySNKEIFL | function: molecular association, regulation | process: apoptosis, inhibited | protein binding: Src (induced); AHSA1 (induced); RAF1 (induced); HER2 (induced) | note: interaction with HSP90A client proteins;  Silencing of Wee1 sensitizes cells to apoptosis induced by HSP90A inhibitor. | PMID 20159553
- K69 acetylation: ESLTDPSkLDSGKEL | domain HATPase_c | function: molecular association, regulation; intracellular localization | process: carcinogenesis, induced; exocytosis, induced | protein binding: CHIP (disrupted); HSP70 (disrupted); MMP2 (induced) | PMID 18559531; 18660379
- T90 phosphorylation: NKQDRTLtIVDTGIG | domain HATPase_c | function: molecular association, regulation | process: exocytosis, altered; cell growth, altered | protein binding: HSP70 (disrupted); CHIP (induced); PKCG (disrupted); STI1 (disrupted); Src (disrupted); PPP5C (induced); TEBP (induced); CDC37 (disrupted); AHSA1 (induced); Akt1 (disrupted) | note: HSP90 secretion leading to proinvasiveness; T90 phosphorylation regulates the HSP90A co-chaperone machinery and binding affinity with client proteins. | PMID 19965370; 21919888
- K100 acetylation: DTGIGMTkADLINNL | domain HATPase_c | function: molecular association, regulation | process: carcinogenesis, induced; exocytosis, induced | protein binding: CHIP (disrupted); TEBP (disrupted); HSP70 (disrupted); MMP2 (induced); HSP40 (disrupted) | PMID 18559531
- T115 phosphorylation: GTIAKSGtKAFMEAL | domain HATPase_c | function: molecular association, regulation; enzymatic activity, inhibited; protein conformation | process: cell cycle regulation | protein binding: CDC37 (disrupted); TTK (induced); PKCG (disrupted); AHSA1 (induced); HER2 (induced) | PMID 24117238; 26804907
- K191 sumoylation: TKVILHLkEDQTEYL | domain HATPase_c | function: molecular association, regulation | protein binding: AHSA1 (induced) | note: inhibits chaperone function | PMID 24462205
- Y197 phosphorylation: LKEDQTEyLEERRIK | domain HSP90 | function: molecular association, regulation; protein conformation | protein binding: CDK4 (disrupted); CDC37 (disrupted) | note: phosphorylation induces altered conformation and governs drug specificity. | PMID 22727666; 23867252
- K292 acetylation: IDQEELNkTKPIWTR | domain HSP90 | function: molecular association, regulation | protein binding: TEBP (disrupted); HSP70 (disrupted); HSP40 (disrupted) | PMID 18559531
- K294 acetylation: QEELNKTkPIWTRNP | domain HSP90 | function: activity, induced; molecular association, regulation | process: cell growth, induced | protein binding: HSP70 (disrupted); HER2 (disrupted); HOPX (disrupted); FKBP4 (disrupted); AR (disrupted); AHSA1 (disrupted); CHIP (disrupted); Src (disrupted); CDC37 (disrupted); Chk1 (disrupted) | PMID 17218278
- Y309 phosphorylation: DDITNEEyGEFYKSL | domain HSP90 | function: protein conformation | note: phosphorylation induces altered conformation and governs drug specificity. | PMID 23867252
- Y313 phosphorylation: NEEYGEFyKSLTNDW | domain HSP90 | function: molecular association, regulation | protein binding: AHSA1 (induced) | PMID 22727666
- K327 acetylation: WEDHLAVkHFSVEGQ | domain HSP90 | function: molecular association, regulation | process: exocytosis, induced | protein binding: CHIP (disrupted); TEBP (disrupted); HSP40 (disrupted) | PMID 18559531
- R345 monomethylation: RALLFVPrRAPFDLF | domain HSP90 | function: molecular association, regulation | process: apoptosis, inhibited | protein binding: AHSA1 (induced) | PMID 31765670
- R386 methylation: PEYLNFIrGVVDSED | domain HSP90 | function: molecular association, regulation | process: apoptosis, inhibited | protein binding: AHSA1 (induced) | PMID 31765670
- K407 acetylation: REMLQQSkILKVIRK | domain HSP90 | function: molecular association, regulation | process: apoptosis, induced | protein binding: TSC1 (induced) | PMID 31645902
- K419 acetylation: IRKNLVKkCLELFTE | domain HSP90 | function: molecular association, regulation | process: apoptosis, induced | protein binding: TSC1 (induced) | PMID 31645902
- T425 phosphorylation: KKCLELFtELAEDKE | domain HSP90 | function: molecular association, regulation; protein conformation | protein binding: PKCG (disrupted) | note: affects its ATP-binding affinity and ATPase activity,; PKC? phosphorylation of chaperone Hsp90? triggers its own release from the Hsp90? chaperone machinery. | PMID 24117238
- K478 acetylation: GDEMVSLkDYCTRMK | domain HSP90 | function: molecular association, regulation | protein binding: CHIP (disrupted); TEBP (disrupted); HSP70 (disrupted); HSP40 (disrupted) | PMID 18559531
- K546 acetylation: KTLVSVTkEGLELPE | domain HSP90 | function: molecular association, regulation | protein binding: CHIP (disrupted); TEBP (disrupted); HSP70 (disrupted); HSP40 (disrupted) | PMID 18559531
- K558 acetylation: LPEDEEEkKKQEEKK | domain HSP90 | function: molecular association, regulation | process: carcinogenesis, induced; exocytosis, induced | protein binding: CHIP (disrupted); TEBP (disrupted); HSP70 (disrupted); MMP2 (induced); HSP40 (disrupted) | PMID 18559531
- S595 phosphorylation: VSNRLVTsPCCIVTS | domain HSP90 | function: activity, induced; molecular association, regulation; protein stabilization; activity, inhibited | process: cell cycle regulation; carcinogenesis, induced; autophagy, inhibited; transcription, inhibited; signaling pathway regulation | protein binding: HSP90A (disrupted); HSP70 (disrupted); P38G (induced); TFEB (disrupted); KRas (induced) | PMID 24962213; 35941759
- T603 phosphorylation: PCCIVTStYGWTANM | domain HSP90 | function: molecular association, regulation | protein binding: PKCG (disrupted) | note: PKC? phosphorylation of chaperone Hsp90? triggers its own release from the Hsp90? chaperone machinery. | PMID 24117238
- K615 methylation: ANMERIMkAQALRDN | domain HSP90 | function: molecular association, regulation | process: cytoskeletal reorganization | protein binding: Titin (induced) | PMID 22241783
- Y627 phosphorylation: RDNSTMGyMAAKKHL | domain HSP90 | function: molecular association, regulation | protein binding: PPP5C (disrupted) | PMID 22727666
- T725 phosphorylation: PLEGDDDtSRMEEVD | function: protein stabilization; molecular association, regulation | process: carcinogenesis, induced; cell growth, induced | protein binding: HOPX (induced); CHIP (disrupted) | note: cell proliferation increased | PMID 22824801
- S726 phosphorylation: LEGDDDTsRMEEVD_ | function: protein stabilization; molecular association, regulation | process: carcinogenesis, induced; cell growth, induced | protein binding: HOPX (induced); CHIP (disrupted) | note: cell proliferation increased | PMID 22824801

Protein: HSP90AA1 (heat shock protein 90 alpha family class A member 1)
Protein type: Chaperone; Heat shock protein
UniProt: P07900
